a 5'-end diphospho-adenosine in mRNA (cpd42922) in ModelSEED biochemistry

Formed in:
- H2O + a 5'-end triphospho-adenosine in mRNA <=> Phosphate + H+ + a 5'-end diphospho-adenosine in mRNA (rxn54938)
Consumed in:
- GTP + H+ + a 5'-end diphospho-adenosine in mRNA <=> PPi + a 5'-end (5'-triphosphoguanosine)-adenosine in mRNA (rxn54940)
- 2 H+ + N(epsilon)-GMP-L-lysyl-[protein] + a 5'-end diphospho-adenosine in mRNA <=> a 5'-end (5'-triphosphoguanosine)-adenosine in mRNA + L-lysyl-[protein] (rxn54941)